Possible Homo sapiens genes, matched automatically to the figure's text: NOP53, TCF3, BMP1, TCF4, SCD, POU3F3, WDR76, CHEK1, THRB, ARAFP2

Caption: Models showing the role of BcSpd1 in plant–B. cinerea interaction. (A) B. cinerea BcSpd1 is involved in regulating genes in fungal growth, development, secondary metabolism, pathogenicity, and anti-microbe plant metabolism degradation. (B) ΔBcSpd1 recovered from host defense by upregulating many genes in the hormone pathway, transcription factors, and defense-related secondary metabolism biosynthesis.
Paper: The Necrotroph Botrytis cinerea BcSpd1 Plays a Key Role in Modulating Both Fungal Pathogenic Factors and Plant Disease Development. Huchen Chen, et al. Front Plant Sci. 2022;13:820767. PMC9280406, F8
Pathway figure: Necrotroph Botrytis cinerea BcSpd1 Plays a Key Role in Modulating Both Fungal Pathogenic Factors and Plant Disease Development
